Caption: The metabolic pathway of 5-FU and the molecular mechanisms of S-1 that exert antitumor effects.One of the metabolic pathways of 5-FU begins with the process of phosphorylation by OPRT and further metabolized into (F)RNA. Then, (F)RNA is recognized as an abnormal RNA metabolism, which causes RNA dysfunction. Another process that causes DNA synthesis inhibition starts with phosphorylation of 5-FU by OPRT, then 5-FU is metabolized to FdUMP that forms ternary complex with TS. Also, 5-FU is phosphorylated to FdUrd by TP, TP reversibly converts FdUrd into 5-FU and is involved in the angiogenesis. In addition, DPD can degrade 5-FU in the liver. OPRT, Orotate phosphoribosyl transferase; FUMP, 5-fluorouridine 5′-monophosphate; FUDP, 5-fluorouridine 5′-diphosphate; FUTP, 5-fluorouridine 5′-triphosphate; FdUDP, 5-fluoro-2′-deoxyuridine 5′-diphosphate; FdUMP, 5-fluoro-2′-deoxyuridine 5′-monophosphate; TS, thymidylate synthase; CH2FH4, 5,10-methylentetrahydrofolate; DPD, dihydropyrimidine dehydrogenase; TP, Thymidine phosphorylase; FdUrd, 5-fluoro-2′-deoxyuridine.
Paper: Therapeutic strategies with oral fluoropyrimidine anticancer agent, S-1 against oral cancer. Koji Harada, et al. Jpn Dent Sci Rev. 2017 Aug;53(3):61-77. PMC5501734, F2
Pathway figure: The metabolic pathway of 5-FU and the molecular mechanisms of S-1 that exert antitumor effects.One of the metabolic pathways of 5-FU begins with the process of phosphorylation by OPRT and further metabolized into (F)RNA
